MNXR179662: R_Bc15

Reaction: L-Leucine_biomass + a tRNALeu = L-Leucyl-tRNA
Not balanced or not checked.
Compounds:
- L-Leucine_biomass (MNXM527781; seedM:cpd29808)
- a tRNALeu (MNXM90880; metacycM:LEU-tRNAs), C28H34N11O21P3*, charge -3, SMILES [*]OP(=O)([O-])OC[C@H]1O[C@@H](N2C=CC(N)=NC2=O)[C@H](O)[C@@H]1OP(=O)([O-])OC[C@H]1O[C@@H](N2C=CC(N)=NC2=O)[C@H](O)[C@@H]1OP(=O)([O-])OC[C@H]1O[C@@H](N2C=NC3=C(N)N=CN=C32)[C@H](O)[C@@H]1O
- L-Leucyl-tRNA (MNXM739507; seedM:cpd12003)

The same reaction in each source database:
- ModelSEED rxn31122 (R_Bc15): L-Leucyl-tRNA = tRNA(Leu) + L-Leucine_biomass
